aryldialkylphosphatase (EC 3.1.8.1): catalytic mechanism

Phosphotriesterase (PTE) contains a binuclear zinc catalytic site, a structural motif characteristic of the amidohydrolase superfamily. The enzyme acts to hydrolyse phosphoesters via nucleophilic attack at the substrate PO bond from the bridging hydroxide ligand.
Reference protein: Parathion hydrolase, opd (P0A434) of Brevundimonas diminuta (Pseudomonas diminuta)
Reaction: aryl dialkyl phosphate (CHEBI:37558) + water (CHEBI:15377) => dialkyl phosphate (CHEBI:16648) + phenol (CHEBI:15882)

Catalytic residues:
- Lys169 (Lys169 in PDB 1hzy chain A, CATH 3.20.20.140), ptm: metal ligand
- His230 (His230 in PDB 1hzy chain A, CATH 3.20.20.140): metal ligand
- His57 (His57 in PDB 1hzy chain A, CATH 3.20.20.140): metal ligand
- His55 (His55 in PDB 1hzy chain A, CATH 3.20.20.140): metal ligand
- His201 (His201 in PDB 1hzy chain A, CATH 3.20.20.140): metal ligand
- Asp233 (Asp233 in PDB 1hzy chain A, CATH 3.20.20.140): hydrogen bond acceptor, hydrogen bond donor, proton acceptor, proton donor
- His254 (His254 in PDB 1hzy chain A, CATH 3.20.20.140): hydrogen bond acceptor, hydrogen bond donor, proton acceptor, proton donor, proton relay
- Asp301 (Asp301 in PDB 1hzy chain A, CATH 3.20.20.140): hydrogen bond acceptor, hydrogen bond donor, metal ligand, proton acceptor, proton donor

Mechanism proposal 1 (rating 3 of 3): The alpha zinc site induces ionisation at the water substrate through bond polarisation. The resulting nucleophilic hydroxide attacks in a SN2 fashion towards the PO bond of the phosphoester substrate. The beta zinc atom is also involved in forming the bridging hydroxide, but simmiltaneous polarisation of the phosphoester substrate, enhances the electrophillic character of the substrate and therefore the reaction rate. The residues Asp 301, Hist 254 and Asp 233 form a hydrogen bond network around the active site, facilitating proton transfer via acid/base interactions.
Step 1. Asp301 deprotonates a zinc activated water, which attacks the phosphate of the aryl dialkyl phosphate in a nucleophilic substitution that releases the aryl alcohol product and the dialkyl phosphate coordinated to the active site zinc ions.
Step 2. Asp233 deprotonates His254 which deprotonates Asp301 and the dialkyl phosphate product dissociates from the active site.
Step 3. Water deprotonates Asp233
Step 4. Asp301 deprotonates a zinc activated water molecule
Step 5. Asp233 deprotonates Hi254 which deprotonates Asp301.
Step 6. Water deprotonates Asp233, regenerating the active site.
Chemical components: overall product formed, bimolecular nucleophilic substitution, native state of enzyme regenerated, proton relay, overall reactant used, intermediate formation, proton transfer
References: Mechanism for the Hydrolysis of Organophosphates by the Bacterial Phosphotriesterase† (PMID:15134445); Three-dimensional structure of the binuclear metal center of phosphotriesterase. (PMID:7794910); Catalytic mechanisms for phosphotriesterases. (PMID:22561533); Base Mechanism to the Hydrolysis of Phosphate Triester Promoted by the Cd2+/Cd2+ Active site of Phosphotriesterase: A Computational Study. (PMID:29746110); Hydrolysis of phosphotriesters: a theoretical analysis of the enzymatic and solution mechanisms. (PMID:22745111); doi:10.1007/s00214-008-0430-y
